Disruption, Microtubule dynamics
Key event 720, AOP-Wiki

Level of organisation: Molecular
Cell type: eukaryotic cell
Component: process microtubule depolymerization (GO:0007019), object microtubule (GO:0005874), action increased
Upstream events: Binding, Tubulin
Downstream events: Disorganization, Meiotic Spindle
Taxa (evidence): mouse (high), Homo sapiens (moderate), Xenopus laevis (moderate)
Life stages: All life stages (high)
Sex: Mixed (high)

Part of:
- Chemical binding to tubulin in oocytes leading to aneuploid offspring (AOP 106, as key event)

How it works:
Microtubules are polar structures, and in each filament, subunits are added to one extremity (the plus end) and removed from the other one (the minus end) [reviewed in Marchetti et al. 2016]. Microtubules are dynamic structures characterized by features such as dynamic instability and treadmilling. Dynamic instability defines the ability of microtubules to grow or shorten [Mitchison & Kirschner, 1984; Wade and Hyman, 1997]; the process is based on a multitude of events regulating the assembly/disassembly of the subunits. Treadmilling is the process by which, in the presence of an active loss of subunits (at the minus end) and acquisition of subunits (at the plus end), a steady-state is maintained, and the length of the microtubule remains unchanged [Waterman-Sloter and Salmon, 1997]. Microtubule dynamics can be affected as a result of microtubule depolymerization or microtubule stabilization.

How it is measured or detected:
Microtubule depolymerization is generally assessed by an acellular tubulin polymerization assay [Salmon et al., 1984; Wilson et al., 1984; Wallin and Hartley-Asp, 1993; Ibanez et al., 2003; Liu et al., 2010]. A reaction mixture containing tubulin and a test agent, after preincubation, is chilled on ice. GTP is added, and turbidity development is followed at 350 nm in a temperature-controlled recording spectrophotometer. The extent of the reaction is then measured and the area under the curve is used to determine the concentration that inhibited tubulin polymerization by 50% (IC50) [Hamel, 2003]. A concentration of 2.5 μM of colchicine is needed to inhibit microtubule polymerization by 50% [Zavala et al., 1980] and the ability of new chemicals to induce this effect is benchmarked against this value (e.g., combretastatin A-4 IC50 is 1.2 μM [Pettit et al., 1998]).

Taxonomic applicability:
Depolymerization of microtubules has been measured in many somatic cell types, in addition to frog and mouse eggs, and in human cells, including eggs, in culture [Salmon et al. 1984; Wilson et al., 1984; Ibanez et al., 2003; Liu et al., 2010]. Quantitative cell-based assays for assessing microtubule activities of compounds are achieved by measuring the indirect effects on cell cycle which result from a disruption of microtubule networks. These methods utilize either fluorescent microscopy or cell cycle analysis. In fluorescent microscopic studies, either the α- or β-tubulin can be labeled directly with a tubulin antibody-conjugated fluorescent probe, or indirectly via a secondary antibody [Zhou et al., 2009]. Tubulin stabilizers and destabilizers cause cell cycle arrest at the G2/M phase [Bhalla, 2003], and therefore measurement of the percentage of cells arrested in G2/M phase is used as a surrogate endpoint for microtubule activity.

References:
Bhalla KN. 2003. Microtubule-targeted anticancer agents and apoptosis. Oncogene 22:9075-9086.
Hamel E. 2003. Evaluation of antimitotic agents by quantitative comparisons of their effects on the polymerization of purified tubulin. Cell Biochem Biophys 38:1-22.
Ibanez E, Albertini DF, Overstrom EW. 2003. Demecolcine-induced oocyte enucleation for somatic cell cloning: coordination between cell-cycle egress, kinetics of cortical cytoskeletal interactions, and second polar body extrusion. Biol Reprod 68:1249-1258.
Kops GJ, Weaver BA, Cleveland DW. 2005. On the road to cancer: aneuploidy and the mitotic checkpoint. Nat Rev Cancer 5:773-785.
Lambrus BG, Holland AJ. 2017. A new mode of mitotic surveillance. Trends Cell Biol 27:314-321.
Liu S, Li Y, Feng HL, Yan JH, Li M, Ma SY, Chen ZJ. 2010. Dynamic modulation of cytoskeleton during in vitro maturation in human oocytes. Am J Obstet Gynecol 203:151.e151-157.
Mailhes JB, Carabatsos MJ, Young D, London SN, Bell M, Albertini DF. 1999. Taxol-induced meiotic maturation delay, spindle defects, and aneuploidy in mouse oocytes and zygotes. Mutat Res 423:79-90.
Marchetti F, Massarotti A, Yauk CL, Pacchierotti F, Russo A. 2016. The adverse outcome pathway (AOP) for chemical binding to tubulin in oocytes leading to aneuploid offspring. Environ Mol Mutagen 57:87-113.
Mitchison T, Kirschner M. 1984. Dynamic instability of microtubule growth. Nature. 312:237-242.
Panda D, Jordan MA, Chu KC, Wilson L. 1996. Differential effects of vinblastine on polymerization and dynamics at opposite microtubule ends. J Biol Chem 271:29807-29812.
Pettit GR, Toki B, Herald DL, Verdier-Pinard P, Boyd MR, Hamel E, Pettit RK. 1998. Antineoplastic agents. 379. Synthesis of phenstatin phosphate. J Med Chem 41:1688-1695.
Salmon ED, McKeel M, Hays T. 1984. Rapid rate of tubulin dissociation from microtubules in the mitotic spindle in vivo measured by blocking polymerization with colchicine. J Cell Biol 99:1066-1075.
Stanton RA, Gernert KM, Nettles JH, Aneja R. 2011. Drugs that target dynamic microtubules: a new molecular perspective. Med Res Rev 31:443-481.
Wade RH, Hyman AA. 1997. Microtubule structure and dynamics. Curr Opin Cell Biol 9:12-17.
Wallin M, Hartley-Asp B. 1993. Effects of potential aneuploidy inducing agents on microtubule assembly in vitro. Mutat Res 287:17-22.
Waterman-Sloter CM, Salmon ED. 1997. Microtubule dynamics: treadmilling comes around again. Curr Biol 7:R369-R372.
Wilson L, Miller HP, Pfeffer TA, Sullivan KF, Detrich HW, 3rd. 1984. Colchicine-binding activity distinguishes sea urchin egg and outer doublet tubulins. J Cell Biol 99:37-41.
Zavala F, Guenard D, Robin JP, Brown E. 1980. Structure--antitubulin activity relationship in steganacin congeners and analogues. Inhibition of tubulin polymerization in vitro by (+/-)-isodeoxypodophyllotoxin. J Med Chem 23:546-549.
Zhou YB, Feng X, Wang LN, Du JQ, Zhou YY, Yu HP, Zang Y, Li YJ, Li J. 2009. LGH00031, a novel ortho-quinonoid inhibitor of cell division cycle 25B, inhibits human cancer cells via ROS generation. Acta Pharmacol Sin 30;1359-1368.